MNXR119618: S-adenosyl-L-methionine:4-hydroxy-2,2'-bipyrrole-5-carbaldehyde 4-O-methyltransferase

Reaction: S-adenosyl-L-homocysteine (MNXM1102167) + 4-Methoxy-2,2'-bipyrrole-5-carboxaldehyde (MNXM147387) + H(+) (MNXM1) = S-adenosyl-L-methionine (MNXM1363767) + 4-Hydroxy-2,2'-bipyrrole-5-carbaldehyde (MNXM147386)
Mass and charge balanced.
Compounds:
- S-adenosyl-L-homocysteine (MNXM1102167; chebi:57856), C14H20N6O5S, charge 0, SMILES NC1=NC=NC2=C1N=CN2[C@@H]1O[C@H](CSCC[C@H]([NH3+])C(=O)[O-])[C@@H](O)[C@H]1O
- 4-Methoxy-2,2'-bipyrrole-5-carboxaldehyde (MNXM147387; chebi:181942), C10H10N2O2, charge 0, SMILES COC1=C(C=O)NC(C2=CC=CN2)=C1
- H(+) (MNXM1; mnx:PROTON), H, charge 1, SMILES [H+]
- S-adenosyl-L-methionine (MNXM1363767; chebi:59789), C15H23N6O5S, charge 1, SMILES C[S+](CC[C@H]([NH3+])C(=O)[O-])C[C@H]1O[C@@H](N2C=NC3=C2N=CN=C3N)[C@H](O)[C@@H]1O
- 4-Hydroxy-2,2'-bipyrrole-5-carbaldehyde (MNXM147386; chebi:182500), C9H8N2O2, charge 0, SMILES O=CC1=C(O)C=C(C2=CC=CN2)N1
EC numbers: 2.1.1; 2.1.1.-

The same reaction in each source database:
- KEGG R11670 (S-adenosyl-L-methionine:4-hydroxy-2,2'-bipyrrole-5-carbaldehyde 4-O-methyltransferase): 4-Hydroxy-2,2'-bipyrrole-5-carbaldehyde + S-Adenosyl-L-methionine <=> 4-Methoxy-2,2'-bipyrrole-5-carbaldehyde + S-Adenosyl-L-homocysteine
- MetaCyc RXN-15786: S-adenosyl-L-methionine + 4-hydroxy-2,2'-bipyrrole-5-carbaldehyde => 4-methoxy-2,2'-bipyrrole-5-carbaldehyde + S-adenosyl-L-homocysteine + H+
- ModelSEED rxn41254: S-Adenosyl-L-methionine + 4-hydroxy-2,2'-bipyrrole-5-carbaldehyde = S-Adenosyl-homocysteine + H+ + 4-methoxy-2,2'-bipyrrole-5-carbaldehyde
